Reaction: glutathione disulfide (MNXM1371191) + 4S-HDoHE (MNXM1559930) + H2O (WATER) = (4S)-HpDHA (MNXM1559889) + 2 glutathione (MNXM490899)
Mass and charge balanced.
Compounds:
- glutathione disulfide (MNXM1371191; chebi:58297), C20H30N6O12S2, charge -2, SMILES [NH3+][C@@H](CCC(=O)N[C@@H](CSSC[C@H](NC(=O)CC[C@H]([NH3+])C(=O)[O-])C(=O)NCC(=O)[O-])C(=O)NCC(=O)[O-])C(=O)[O-]
- 4S-HDoHE (MNXM1559930; metacycM:CPD-26108), C22H31O3, charge -1, SMILES CC/C=C\C/C=C\C/C=C\C/C=C\C/C=C\C=C\[C@@H](O)CCC(=O)[O-]
- H2O (WATER; mnx:WATER), H2O, charge 0, SMILES [H]O[H]
- (4S)-HpDHA (MNXM1559889; metacycM:CPD-26019), C22H31O4, charge -1, SMILES CC/C=C\C/C=C\C/C=C\C/C=C\C/C=C\C=C\[C@H](CCC(=O)[O-])OO
- glutathione (MNXM490899; chebi:57925), C10H16N3O6S, charge -1, SMILES [NH3+][C@@H](CCC(=O)N[C@@H](CS)C(=O)NCC(=O)[O-])C(=O)[O-]

The same reaction in each source database:
- MetaCyc: (4S)-HpDHA + 2 glutathione => 4S-HDoHE + glutathione disulfide + H2O

Names: phospholipid-hydroperoxide glutathione peroxidase
EC numbers: 1.11.1.12 (phospholipid-hydroperoxide glutathione peroxidase)
Source identifiers: MetaCyc RXN-23503
MetaNetX MNXR200089
